TUBA1B (Homo sapiens): relations recorded in PhosphoSitePlus

TUBA1B has its phosphorylation controlled by MAP3K7 [PMID 17855441, 19691289, 20363803, 20860994, 21406692, 21712546 and 10 more].